Organism: Toxoplasma gondii ME49
Source: Library of Apicomplexan Metabolic Pathways (LAMP)

Enzymes:
- Alanine dehydrogenase; EC Number: 1.4.1.1; Gene id: TGME49_203500
- Alanine dehydrogenase; EC Number: 1.4.1.1; Gene id: TGME49_315260
- Alanine transaminase; EC Number: 2.6.1.2; Gene id: TGME49_264030
- Alanine racemase; EC Number: 5.1.1.1; Gene id: TGME49_318720
- Alanine-tRNA ligase; EC Number: 6.1.1.7; Gene id: TGME49_219540; Protein localisation: Cytosol; Localisation data source: Previous publication
- other listed genes: TGME49_008460, TGME49_008470, TGME49_019560, TGME49_020550
- other listed genes: TGME49_053010, TGME49_077250, TGME49_077265, TGME49_097950
- other listed genes: TGME49_100644, TGME49_128550

This is the pathway Alanine metabolism

The single step synthesis of alanine from pyruvate is unique to Coccidians such as Toxoplasma and Neospora among the phylum of Apicomplexa. This is absent in other groups such as Plasmodium, Theileria and Cryptosporidium species, which utilise alanine from host [1]. Alanine dehydrogenase and alanine transaminase are the enzymes which catalyse this one step conversion. Alanine racemase, a pyridoxal phosphate dependent enzyme which catalyses isomerisation of L-alanine to D-alanine is present in both Plasmodium falciparum and Toxoplasma gondii genomes and annotated to the pyridoxal phosphate metabolism pathway in MPMP as an example of an enzyme that requires pyridoxal phosphate as a cofactor for its function.
List of genes annotated as tRNA-Ala in T. gondii genome

Sources and fates of metabolites:
- substrate Pyruvate, from Glycolysis
- product D-alanine, used in ?
- substrate Glutamate, from Glutamate metabolism
- product 2-oxglutarate, used in Tricarboxylic acid (TCA) cycle, Glutamate metabolism
